VPS29 (SGD:S000001054)
GO-CAM causal activity model. Organism: Saccharomyces cerevisiae S288C.

Annotated activities:
- VPS29 acts in retrograde transport, endosome to Golgi [PMID 9700157]
Other statements:
- VPS29 (contributes to cargo adaptor activity (input VPS35)) [PMID 9700157]
- VPS29 (contributes to cargo adaptor activity) [PMID 9700157]
- VPS29 (located in endosome) [PMID 9700157]
- VPS29 (part of retromer complex) [PMID 9700157]
- VPS29 (part of retromer, cargo-selective complex) [PMID 9700157]